Causal activity model. Organism: Homo sapiens.

1. GTPase activity, enabled by GSPT1 [direct assay: PMID 15987998]
   occurs in: cytosolic ribosome [PMID 15987998]
   part of: translational termination [PMID 15987998]
   directly positively regulates (+) step 2 (ETF1 translation termination factor activity) [direct assay: PMID 15987998]

2. translation termination factor activity, enabled by ETF1 [direct assay: PMID 10445876]
   occurs in: cytosolic ribosome [PMID 10445876]
   part of: translational termination [PMID 10445876]
   directly positively regulates (+) step 3 (ABCE1 ribonucleoside triphosphate phosphatase activity) [direct assay: PMID 10445876]

3. ribonucleoside triphosphate phosphatase activity, enabled by ABCE1 [direct assay: PMID 20122402]
   occurs in: cytosolic ribosome [PMID 20122402]
   part of: ribosome disassembly (part of translational termination) [PMID 20122402]

Gene products: ABCE1, ETF1, GSPT1

Model: Translation termination by the eRF1-eRF3 complex, followed by ribosome dissociation by ABCE1 (Human)